Organism: Homo sapiens
Source: OmniPath curated transcription factor targets

Targets, with the resources that list them (1):
- CDKN2A (cyclin dependent kinase inhibitor 2A): CollecTRI, DoRothEA, HTRI, HTRIdb; PMID 19340300

Transcription factor: THAP7 (THAP domain containing 7)
